Reaction: ATP + 2,3-Bisphospho-D-glycerate <-> ADP + Phosphate + Cyclic 2,3-bisphospho-D-glycerate (SABIO-RK)
Pathways: Glycolysis/Gluconeogenesis
KEGG Reaction: R03298
MetaNetX Reaction: MNXR108083
Rhea Reaction: 42412

Methanothermus fervidus: Forming phosphoric ester bonds (EC 6.5).
  - ATP + 2,3-Bisphospho-D-glycerate => Phosphate + ADP + Cyclic 2,3-bisphospho-D-glycerate; rate law Michaelis-Menten; pH 7.5, 75 °C; concentration(2,3-Bisphospho-D-glycerate) 0.025 M, concentration(ATP) 0 to 0.01 M, Vmax 0.0003433 katal g^-1, Km(ATP) 0.0013 M, kcat 13 s^-1
  - 2,3-Bisphospho-D-glycerate + ATP => Cyclic 2,3-bisphospho-D-glycerate + Phosphate + ADP; rate law Michaelis-Menten; pH 7.5, 75 °C; Vmax 0.0003433 katal g^-1, concentration(ATP) 0.01 M, concentration(2,3-Bisphospho-D-glycerate) 0 to 0.025 M, kcat 13 s^-1, Km(2,3-Bisphospho-D-glycerate) 0.0055 M